# CCHS WITH HIRSCHSPRUNG DISEASE
Organism: Homo sapiens
Source: DisGeNet, disease

Members (6):
ASCL1, BDNF, EDN3, GDNF, PHOX2B, RET